# ykoK regulon

Organism: Photorhabdus luminescens subsp. laumondii TTO1
Source: RegPrecise 3
Regulator type: RNA regulatory element
Size: 1 genes in 1 operons
Method: comparative genomics reconstruction; positions are relative to the first gene's start codon

Regulated operons:
Operon mgtE
  Element: TGCAGTATCTCGTTA... at -247 (score 133.9)
  mgtE (plu3736): Magnesium transporter

Biological process: Magnesium homeostasis
Effector: Magnesium ion, (Mg2+)
Regulator family: RF00380
Regulog: ykoK - Enterobacteriales
